# 6'''-Deamino-6'''-hydroxyneomycin C
KEGG compound C17588
Also called: 6'''-Hydroxyneomycin C; Neomycin Y2

## Properties
- Formula: C23H45N5O14
- Exact mass: 615.2963
- Mol weight: 615.63

## Reactions
- 2'''-N-Acetyl-6'''-deamino-6'''-hydroxyneomycin C + H2O <=> 6'''-Deamino-6'''-hydroxyneomycin C + Acetate (R08901, EC 3.5.1.113)
- 6'''-Deamino-6'''-hydroxyneomycin C + Oxygen <=> 6'''-Deamino-6'''-oxoneomycin C + Hydrogen peroxide (R08902, EC 1.1.3.44)

## Pathways
- Neomycin, kanamycin and gentamicin biosynthesis (map00524)
- Biosynthesis of secondary metabolites (map01110)

## Cross-references
- PubChem: 96023933
